Activation of the kinase activity of EIF2AK4/GCN2 by GCN1 in response to ribosome collisions (Human)
GO-CAM causal activity model. Organism: Homo sapiens.

Steps, upstream to downstream:
1. stalled ribosome sensor activity, enabled by GCN1 [PMID 36638793]
   occurs in: cytosolic ribosome [PMID 36638793]
   part of: rescue of stalled cytosolic ribosome [PMID 36638793]
   directly positively regulates (+) step 2 (EIF2AK4 eukaryotic translation initiation factor 2alpha kinase activity) [PMID 36638793]

2. eukaryotic translation initiation factor 2alpha kinase activity, enabled by EIF2AK4 [PMID 25329545]
   input: EIF2S1 [PMID 25329545]
   occurs in: cytosol [GO_REF:0000033]
   part of: GCN2-mediated signaling [PMID 25329545]
   directly negatively regulates (-) step 3 (EIF2S1 cap-dependent translation initiation factor activity)

3. cap-dependent translation initiation factor activity, enabled by EIF2S1 [PMID 16289705]
   occurs in: cytosol [GO_REF:0000024]
   part of: translational initiation [PMID 16289705]

Gene products: EIF2AK4, EIF2S1, GCN1